GAPDHS (Homo sapiens): relations recorded in Comparative Toxicogenomics Database

GAPDHS is affected by aflatoxin B1 [PMID 27153756]; aristolochic acid A [PMID 33212167]; benzo[a]pyrene [PMID 27901495]; bisphenol A [PMID 31601247, 34186270]; fulvestrant [PMID 31601247]; lariciresinol [PMID 27417256]; urethane [PMID 28818685]; valproic acid [PMID 29154799].